IL1A: innate immunity interactions
Curated in InnateDB. Organism: Homo sapiens.

- EGR1 interacts with IL1A (physical association; IL1A dna). chromatin immunoprecipitation assay, prostate cancer cell line, PMID 19032775
- IL1A interacts with HAX1 (physical association). two hybrid, PMID 11554782; anti tag coimmunoprecipitation, PMID 11554782; far western blotting, PMID 11554782; affinity chromatography technology, PMID 11554782
- IL1A interacts with S100A13 (physical association). cosedimentation in solution, PMID 12746488; anti bait coimmunoprecipitation, PMID 12746488; anti tag coimmunoprecipitation, PMID 12746488; affinity chromatography technology, PMID 12746488
- IL1R1 physically interacts with IL1A (physical interaction). chromatography technology, PMID 8142597
- IL1R2 interacts with IL1A (physical association). anti tag coimmunoprecipitation, epithelial cell, embryonic kidney cell line, PMID 23395675; proximity ligation assay, PMID 25241761
- IL1R2 physically interacts with IL1A (physical interaction). competition binding, PMID 1833184
- NDN interacts with IL1A (physical association). two hybrid, PMID 12913118; anti bait coimmunoprecipitation, osteoblastoma cell, PMID 12913118; anti tag coimmunoprecipitation, osteoblastoma cell, PMID 12913118; affinity chromatography technology, PMID 12913118
- RELA interacts with IL1A (physical association; IL1A dna). chromatin immunoprecipitation assay, monocyte, peripheral blood, PMID 21131967